#  4-hydroxy-tetrahydrodipicolinate reductase (Dihydrodipicolinate reductase, dapB, UniProt P04036)

Organism: Escherichia coli K-12
EC: 1.17.1.8
Copies in the complex: 4

## Reactions catalysed
(2S,4S)-4-hydroxy-2,3,4,5-tetrahydrodipicolinate + Hydrogen Ion + NADPH => Water + NADP + (S)-2,3,4,5-tetrahydrodipicolinate

## Function
Involved in dihydrodipicolinate reductase activity. 2,3,4,5-tetrahydrodipicolinate + NAD(P)(+) = 2,3-dihydrodipicolinate + NAD(P)H.